IQCB1: pathway-derived functional interactions
Reactome functional interaction network. Organism: Homo sapiens.

IQCB1 acts on [catalysis] RAB8A.
IQCB1 is acted on by [activation] SEPTIN2.
IQCB1 is functionally linked, without direction, to [same complex, shared input] AHI1, B9D1, B9D2, C2CD3, CC2D2A, CEP164, CEP83, CEP89, FBF1, MARK4, MKS1, NPHP1, NPHP4, RAB11A, RAB3IP, RPGRIP1L, SCLT1, TCTN1, TCTN2, TCTN3, TMEM216, TMEM67, TTBK2.
IQCB1 is functionally linked, without direction, to [same complex] ACTR1A, AKAP9, ALMS1, CCP110, CDK1, CDK5RAP2, CEP131, CEP135, CEP152, CEP162, CEP192, CEP250, CEP290, CEP41, CEP43, CEP57, CEP63, CEP70, CEP72, CEP76, CEP78, CEP97, CETN2, CKAP5, CLASP1, CNTRL, CPAP, CSNK1D, CSNK1E, DCTN1, DCTN2, DCTN3, DYNC1H1, DYNC1I2, DYNLL1, HAUS1, HAUS2, HAUS3, HAUS4, HAUS5, HAUS6, HAUS7, HAUS8, HSP90AA1, KIF24, MAPRE1, NDE1, NEDD1, NEK2, NINL, ODF2, OFD1, PAFAH1B1, PCM1, PCNT, PLK1, PLK4, PPP2R1A, PRKACA, PRKAR2B, SDCCAG8, SFI1, SSNA1, TUBA1A, TUBA4A, TUBB, TUBB4A, TUBB4B, TUBG1, YWHAE, YWHAG.